L-tryptophan biosynthesis in Aquifex aeolicus (strain VF5)

Class: Amino-acid biosynthesis

Sub-pathway: L-tryptophan from chorismate
Step 1 of 5: Anthranilate synthase component 1, gene trpE (aq_582), UniProt O66849, EC 4.1.3.27
  chorismate + L-glutamine = anthranilate + pyruvate + L-glutamate + H(+) [RHEA:21732]
  Cofactors: Mg(2+)
  Regulation: Feedback inhibited by tryptophan.
  Function: Part of a heterotetrameric complex that catalyzes the two-step biosynthesis of anthranilate, an intermediate in the biosynthesis of L-tryptophan. In the first step, the glutamine-binding beta subunit (TrpG) of anthranilate synthase (AS) provides the glutamine amidotransferase activity which generates ammonia as a substrate that, along with chorismate, is used in the second step, catalyzed by the large alpha subunit of AS (TrpE) to produce anthranilate. In the absence of TrpG, TrpE can synthesize anthranilate directly from chorismate and high concentrations of ammonia (By similarity).
Step 2 of 5: Anthranilate phosphoribosyltransferase, gene trpD (aq_196), UniProt O66576, EC 2.4.2.18
  N-(5-phospho-beta-D-ribosyl)anthranilate + diphosphate = 5-phospho-alpha-D-ribose 1-diphosphate + anthranilate [RHEA:11768]
  Cofactors: Mg(2+)
  Function: Catalyzes the transfer of the phosphoribosyl group of 5-phosphorylribose-1-pyrophosphate (PRPP) to anthranilate to yield N-(5'-phosphoribosyl)-anthranilate (PRA).
  Evidence for the pathway: by sequence model
Step 3 of 5: N-(5'-phosphoribosyl)anthranilate isomerase, gene trpF (aq_2076), UniProt O67853, EC 5.3.1.24
  N-(5-phospho-beta-D-ribosyl)anthranilate = 1-(2-carboxyphenylamino)-1-deoxy-D-ribulose 5-phosphate [RHEA:21540]
Step 4 of 5: Indole-3-glycerol phosphate synthase, gene trpC (aq_1787), UniProt O67657, EC 4.1.1.48
  1-(2-carboxyphenylamino)-1-deoxy-D-ribulose 5-phosphate + H(+) = (1S,2R)-1-C-(indol-3-yl)glycerol 3-phosphate + CO2 + H2O [RHEA:23476]
Step 5 of 5: Tryptophan synthase alpha chain, gene trpA (aq_1548), UniProt O67502, EC 4.2.1.20
  (1S,2R)-1-C-(indol-3-yl)glycerol 3-phosphate + L-serine = D-glyceraldehyde 3-phosphate + L-tryptophan + H2O [RHEA:10532]
  Function: The alpha subunit is responsible for the aldol cleavage of indoleglycerol phosphate to indole and glyceraldehyde 3-phosphate.
  Evidence for the pathway: by sequence model
Step 5 of 5: Tryptophan synthase beta chain 1, gene trpB1 (aq_706), UniProt O66923, EC 4.2.1.20
  (1S,2R)-1-C-(indol-3-yl)glycerol 3-phosphate + L-serine = D-glyceraldehyde 3-phosphate + L-tryptophan + H2O [RHEA:10532]
  Cofactors: pyridoxal 5'-phosphate
Step 5 of 5: Tryptophan synthase beta chain 2, gene trpB2 (aq_1410), UniProt O67409, EC 4.2.1.20
  (1S,2R)-1-C-(indol-3-yl)glycerol 3-phosphate + L-serine = D-glyceraldehyde 3-phosphate + L-tryptophan + H2O [RHEA:10532]
  Cofactors: pyridoxal 5'-phosphate
